Organism: Saccharomyces cerevisiae S288C
EC: 2.1.1.359
Location: Nucleus. Chromosome (Probable)
General function: Involved in histone-lysine N-methyltransferase activity
Specific function: Histone methyltransferase that methylates histone H3 to form H3K36me. Involved in transcription elongation as well as in transcription repression. The methyltransferase activity requires the recruitment to the RNA polymerase II, which is CTK1 dependent

Pathways:
Lysine degradation (ec00310)

Metabolites:
S-Adenosyl-L-methionine

Gene Ontology:
Component: non-membrane-bounded organelle; intracellular non-membrane-bounded organelle; chromosome; organelle; membrane-bounded organelle; intracellular membrane-bounded organelle; nucleus
Function: methyltransferase activity; histone-lysine N-methyltransferase activity; binding; protein binding; catalytic activity; transferase activity; protein methyltransferase activity; transferase activity, transferring one-carbon groups; protein-lysine N-methyltransferase activity
Process: biological regulation; regulation of biological process; regulation of metabolic process; regulation of macromolecule metabolic process; regulation of gene expression; regulation of transcription; regulation of transcription, DNA-dependent

References:
PMID 8641269, PMID 12381723, PMID 11839797, PMID 12629047, PMID 12511561, PMID 12773564, PMID 12917322, PMID 12736296, PMID 14562106, PMID 15798214, PMID 16227595, PMID 16329992, PMID 18407956, PMID 10802733, PMID 16286474

Protein: Histone-lysine N-methyltransferase, H3 lysine-36 specific (SET2, YJL168C, UniProt P46995); also called Lysine N-methyltransferase 3, SET domain-containing protein 2